OCIAD2: innate immunity interactions
Curated in InnateDB. Organism: Homo sapiens.

RNF2 (RING1B) physically associates with OCIAD2 (physical association). coimmunoprecipitation, epithelial cell, prostate gland, PMID 24457600